# s1pr1, sphingosine-1-phosphate receptor 1 (Danio rerio)

Lipid-related gene in the LIPID MAPS Proteome Database (LMP011501). Gene ID 64617. UniProt Q9DDK4.

Synonyms: edg1; wu:fb98f05
GO function: sphingosine-1-phosphate receptor activity (ISS)
GO process: G-protein coupled receptor signaling pathway (IDA); cell migration involved in gastrulation (IMP); chemotaxis (IEA); mesodermal cell migration (IGI); positive regulation of cell migration (IMP); sphingosine-1-phosphate signaling pathway (ISS); vasculature development (IMP)
GO component: integral component of membrane (IC); intrinsic component of plasma membrane (ISS)
Domains: EDG-1 sphingosine 1-phosphate receptor; G protein-coupled receptor, rhodopsin-like; GPCR, rhodopsin-like, 7TM; Sphingosine 1-phosphate receptor